Organisms with evidence: Arabidopsis, Cryptosporidium parvum, Homo sapiens, Nicotiana tabacum, Solanum lycopersicum
Source: MetaCyc

Steps:
1. spermidine + NAD+ => dehydrospermidine + NADH + H+
   enzyme: deoxyhypusine synthase [Nicotiana tabacum], encoded by DHS1 (Q9SC80)
   enzyme: deoxyhypusine synthase [Solanum lycopersicum], encoded by DHS (Q9AXR0)
   enzyme: deoxyhypusine synthase [Homo sapiens], encoded by DHPS (P49366)
   enzyme: deoxyhypusine synthase [Cryptosporidium parvum], encoded by cgd2_3930 (A3FQA5)
2. dehydrospermidine + a [deoxyhypusine synthase]-L-lysine => a [deoxyhypusine synthase]-N-(4-aminobutylidene)-lysine + propane-1,3-diamine
   enzyme: deoxyhypusine synthase [Nicotiana tabacum], encoded by DHS1 (Q9SC80)
   enzyme: deoxyhypusine synthase [Solanum lycopersicum], encoded by DHS (Q9AXR0)
   enzyme: deoxyhypusine synthase [Homo sapiens], encoded by DHPS (P49366)
   enzyme: deoxyhypusine synthase [Cryptosporidium parvum], encoded by cgd2_3930 (A3FQA5)
3. a [deoxyhypusine synthase]-N-(4-aminobutylidene)-lysine + an [eIF5A-precursor]-lysine => an [eIF5A-precursor]-N-(4-aminobutylidene)-lysine + a [deoxyhypusine synthase]-L-lysine + H+
   enzyme: deoxyhypusine synthase [Nicotiana tabacum], encoded by DHS1 (Q9SC80)
   enzyme: deoxyhypusine synthase [Solanum lycopersicum], encoded by DHS (Q9AXR0)
   enzyme: deoxyhypusine synthase [Homo sapiens], encoded by DHPS (P49366)
   enzyme: deoxyhypusine synthase [Cryptosporidium parvum], encoded by cgd2_3930 (A3FQA5)
4. an [eIF5A-precursor]-N-(4-aminobutylidene)-lysine + NADH + H+ => an [eIF5A-precursor]-deoxyhypusine + NAD+
   enzyme: deoxyhypusine synthase [Nicotiana tabacum], encoded by DHS1 (Q9SC80)
   enzyme: deoxyhypusine synthase [Solanum lycopersicum], encoded by DHS (Q9AXR0)
   enzyme: deoxyhypusine synthase [Homo sapiens], encoded by DHPS (P49366)
   enzyme: deoxyhypusine synthase [Cryptosporidium parvum], encoded by cgd2_3930 (A3FQA5)
5. an [eIF5A-precursor]-deoxyhypusine + oxygen + a reduced unknown electron carrier => an [eIF5A]-hypusine + H2O + an oxidized unknown electron carrier (EC 1.14.99.29)
   enzyme: deoxyhypusine hydroxylase [Homo sapiens], encoded by DOHH (Q9BU89)

Genes (5): DHS1, DHS, DHPS, cgd2_3930, DOHH

The pathway described above is: hypusine biosynthesis

Identifier: PWY-5905
Pathway class: Modification of Amino Acid Within Proteins
Expected taxonomic range: Eukaryota
References: PMID 10542236, 11278418, 15951486, 17476569

Summary:
The eukaryotic translation initiation factor 5A (eIF-5A), which is present in all eukaryotic cells, must be activated by post translational modification before it can participate in the initiation of protein synthesis. The modification involves the addition of a butylamine residue (derived from spermidine) to a highly conserved lysine in the eIF-5A protein [PMID 11278418]. This results in the formation of an unusual amino acid called hypusine. The biosynthesis of hypusine occurs exclusively within the eIF-5A precursor, and is catalyzed by two enzymatic steps, deoxyhypusine synthase (DHS) and deoxyhypusine hydroxylase (DOHH) [PMID 10542236].

The biosynthesis of hypusine is found in all eukaryotes and the DHS and DOHH enzymes are highly conserved, indicating that the fundamental cellular function of elF5A is maintained from plants to mammals. DHS enzymes have been isolated and characterized from several animals and plants. The second enzyme (DOHH) has been charaterized from mammals, and homologs were identified in the Arabidopsis and Oryza genomes.

In tomato there is an increase in the abundance of DHS mRNA as well as elf5A mRNA in senescing flowers and fruits and in environmentally stressed leaves, suggesting that this enzyme plays a role in programmed cell death [PMID 11278418]. The antisense suppression of deoxyhypusine synthase in tomato dealys fruit softening and alters growth and development [PMID 15951486].

The strict substrate specificity for hypusine modification provides possible drug targeting of these enzymes, particularly in aberrant cell proliferation [PMID 17476569].
